Pathway figure: Unkeito Suppresses RANKL-Mediated Osteoclastogenesis via the Blimp1–Bcl6 and NFKB Signaling Pathways and Enhancing Osteoclast Apoptosis
Paper: Unkeito Suppresses RANKL-Mediated Osteoclastogenesis via the Blimp1–Bcl6 and NF-κB Signaling Pathways and Enhancing Osteoclast Apoptosis. Ke Fang, et al. Int J Mol Sci. 2022 Jul;23(14):7814. PMC9323376, F8
Automatic matches of the figure's words to Homo sapiens gene names (unchecked): CASP3, NFATC1, 100187907, DCSTAMP, MMP9

Caption: Unkeito (UKT) suppresses RANKL-mediated osteoclastogenesis through the NF-κB signaling pathway and the Blimp1–Bcl6 axis and induces mononuclear osteoclast apoptosis via caspase-3 activation. Thus, UKT may serve as a potential therapeutic agent for osteoporosis. Arrows for activation, lines for inhibition.
